TRIM5 (tripartite motif containing 5)
Signalling relations curated in SPIKE. Organism: Homo sapiens.

Interacts with: ZMYND10 (Y2H) [PMID 19549727]; UBE2D4 (Y2H) [PMID 19549727]; BTBD2 (Y2H) [PMID 17145710]; UBE2V1 (Y2H) [PMID 19549727]; UBE2V2 (Y2H) [PMID 19549727]; UBE2D3 (Y2H) [PMID 19549727]; UBE2D2 (Y2H) [PMID 17145710]; UBE2D1 (Y2H) [PMID 19549727]